(3E)-3-enoyl-CoA:NADP+ 4-oxidoreductase
KEGG reaction R12629

[Equation]
(3E)-3-Enoyl-CoA + NADP+ <=> (2E,4E)-2,4-Dienoyl-CoA + NADPH + H+

[Compounds]
- NADPH (C00005, C21H30N7O17P3)
- NADP+ (C00006, C21H29N7O17P3)
- H+ (C00080, H)
- (2E,4E)-2,4-Dienoyl-CoA (C04512, C26H39N7O17P3SR)
- (3E)-3-Enoyl-CoA (C05067, C25H39N7O17P3SR)

[Enzymes]
- 2,4-dienoyl-CoA reductase [(3E)-enoyl-CoA-producing] (EC 1.3.1.124)

[Cross-references]
- RHEA: 45915
